Protein: MORC2 (MORC family CW-type zinc finger 2)
Species: Homo sapiens
Database: PhosphoSitePlus regulatory sites
Protein type: DNA-binding
UniProt: Q9Y6X9

Modified sites with a known effect (6):
- T556 O-GlcNAc: TFRKDMKtQEEKQKQ | process: transcription, induced | note: enhances promoter activities of SNAIL and CTGF | PMID 34974534
- T582 phosphorylation: LEALQKTtPIRSQAD | function: protein stabilization; molecular association, regulation | process: carcinogenesis, induced | protein binding: HSC70 (disrupted) | PMID 32401166
- T717 phosphorylation: PSPKVIKtPVVKKTE | function: protein degradation; molecular association, regulation | process: cell cycle regulation; carcinogenesis, inhibited; autophagy, induced; cell growth, inhibited; apoptosis, induced | protein binding: LAMP2 (induced); HSC70 (induced) | PMID 36967563
- T733 phosphorylation: PIKLSPAtPSRKRSV | function: protein degradation; molecular association, regulation | process: cell cycle regulation; carcinogenesis, inhibited; autophagy, induced; cell growth, inhibited; apoptosis, induced | protein binding: LAMP2 (induced); HSC70 (induced) | PMID 36967563
- S739 phosphorylation: ATPSRKRsVAVSDEE | function: intracellular localization; enzymatic activity, induced | process: cell cycle regulation; carcinogenesis, induced; DNA repair, induced; cell growth, induced; chromatin organization, altered; signaling pathway regulation | note: proliferation of gastric cancer cells; ATM-PAK1-MORC2 pathway | PMID 23260667; 25888627
- K767 acetylation: KRGRFVVkEEKKDSN | function: molecular association, regulation | process: cell cycle regulation; DNA repair, induced; transcription, inhibited | protein binding: H3 (induced) | note: Acetylated MORC2 at K767 binds to H3T11P, downregulation of H3T11P and transcriptional repression of CDK1 and Cyclin B1 | PMID 32112098
